Pathway figure: Principal platelet membrane receptors and signal transduction pathways
Paper: Alzheimer disease and platelets: how’s that relevant. Silvia Catricala, et al. Immun Ageing. 2012;9:20-20. PMC3545835, F1
Text mining of the figure suggests these Homo sapiens genes: VWF, PLCG2, SYK
Text mining of the figure suggests these Mus musculus genes: Vwf, Plcg2, Syk

Caption: Principal platelet membrane receptors and signal transduction pathways. Different receptors are stimulated by various agonists, almost converging in increasing intracellular Ca2+ concentration. Platelet activation induces an inside out signaling pathway that active αIIbβ3 integrin. The subsequently link of αIIbβ3 with fibrinogen lead to an outside in signaling pathway that promotes irreversible aggregation. Abbreviations: TXA2, tromboxane A2; THR, thrombin; PAR1, protease-activated receptor-1; VWF, Von Willebrand Factor; RGD, arginine, glycine, aspartic acid; GPIb-IX-V, glycoprotein Ib-IX-V; FcγRIIA, cristallizable fragment γ receptorIIA; αIIbβ3, αIIbβ3 integrin; cAMP, cyclic adenosin monophosphate; P2Y12, P2Y12 receptor; P2Y1, P2Y1 receptor; ADP, adenosin diphosphate; 5HT, 5-hydroxytryptamine; APP, amyloid precursor protein; GPVI, glicoprotein VI; α2β1, α2β1 integrin; Syk, Syk tyrosin kinase; PLCγ2, phospholipase γ2; DAG, diacilglicerol; PKC, protein kinase C; IP3, inositol 3-phosphate, Ca2+, calcium, PLA2, phspholipase A2; AA, arachidonic acid; COX, ciclooxigenase; PLCβ, Phospholipaseβ.
